Reaction: H2O + Stachyose <-> D-Fructose + D-Gal alpha 1->6D-Gal alpha 1->6D-Glucose (SABIO-RK)